Organism: Rhizobium leguminosarum bv. trifolii (strain WSM2304)

Sub-pathway: L-tryptophan from chorismate
Step 2 of 5: Anthranilate phosphoribosyltransferase, gene trpD (Rleg2_1821), UniProt B5ZPY6, EC 2.4.2.18
  N-(5-phospho-beta-D-ribosyl)anthranilate + diphosphate = 5-phospho-alpha-D-ribose 1-diphosphate + anthranilate [RHEA:11768]
  Cofactors: Mg(2+)
  Function: Catalyzes the transfer of the phosphoribosyl group of 5-phosphorylribose-1-pyrophosphate (PRPP) to anthranilate to yield N-(5'-phosphoribosyl)-anthranilate (PRA).
  Evidence for the pathway: by sequence model
Step 3 of 5: N-(5'-phosphoribosyl)anthranilate isomerase, gene trpF (Rleg2_3953), UniProt B5ZV69, EC 5.3.1.24
  N-(5-phospho-beta-D-ribosyl)anthranilate = 1-(2-carboxyphenylamino)-1-deoxy-D-ribulose 5-phosphate [RHEA:21540]
  Evidence for the pathway: by sequence model
Step 4 of 5: Indole-3-glycerol phosphate synthase, gene trpC (Rleg2_1822), UniProt B5ZPY7, EC 4.1.1.48
  1-(2-carboxyphenylamino)-1-deoxy-D-ribulose 5-phosphate + H(+) = (1S,2R)-1-C-(indol-3-yl)glycerol 3-phosphate + CO2 + H2O [RHEA:23476]
  Evidence for the pathway: by sequence model
Step 5 of 5: Tryptophan synthase alpha chain, gene trpA (Rleg2_3955), UniProt B5ZV71, EC 4.2.1.20
  (1S,2R)-1-C-(indol-3-yl)glycerol 3-phosphate + L-serine = D-glyceraldehyde 3-phosphate + L-tryptophan + H2O [RHEA:10532]
  Function: The alpha subunit is responsible for the aldol cleavage of indoleglycerol phosphate to indole and glyceraldehyde 3-phosphate.
  Evidence for the pathway: by sequence model
Step 5 of 5: Tryptophan synthase beta chain, gene trpB (Rleg2_3954), UniProt B5ZV70, EC 4.2.1.20
  (1S,2R)-1-C-(indol-3-yl)glycerol 3-phosphate + L-serine = D-glyceraldehyde 3-phosphate + L-tryptophan + H2O [RHEA:10532]
  Cofactors: pyridoxal 5'-phosphate
  Function: The beta subunit is responsible for the synthesis of L-tryptophan from indole and L-serine.
  Evidence for the pathway: by sequence model

Pathway: L-tryptophan biosynthesis (amino-acid biosynthesis) in Rhizobium leguminosarum bv. trifolii (strain WSM2304).
